MNXR168894: acyl-CoA 5-desaturase

Reaction: 2 Fe(II)-[cytochrome b5] (MNXM1090125) + (11Z,14Z)-eicosadienoyl-CoA (MNXM1371294) + O2 (MNXM735438) = 2 Fe(III)-[cytochrome b5] (MNXM1090126) + (5Z,11Z,14Z)-eicosatrienoyl-CoA (MNXM13595) + 2 H2O (WATER)
Not balanced or not checked.
Compounds:
- Fe(II)-[cytochrome b5] (MNXM1090125; rheaG:10438)
- (11Z,14Z)-eicosadienoyl-CoA (MNXM1371294; chebi:76410), C41H66N7O17P3S, charge -4, SMILES CCCCC/C=C\C/C=C\CCCCCCCCCC(=O)SCCNC(=O)CCNC(=O)[C@H](O)C(C)(C)COP(=O)([O-])OP(=O)([O-])OC[C@H]1O[C@@H](N2C=NC3=C2N=CN=C3N)[C@H](O)[C@@H]1OP(=O)([O-])[O-]
- O2 (MNXM735438; chebi:15379), O2, charge 0, SMILES O=O
- Fe(III)-[cytochrome b5] (MNXM1090126; rheaG:10439)
- (5Z,11Z,14Z)-eicosatrienoyl-CoA (MNXM13595; chebi:78663), C41H64N7O17P3S, charge -4, SMILES CCCCC/C=C\C/C=C\CCCC/C=C\CCCC(=O)SCCNC(=O)CCNC(=O)[C@H](O)C(C)(C)COP(=O)([O-])OP(=O)([O-])OC[C@H]1O[C@@H](N2C=NC3=C2N=CN=C3N)[C@H](O)[C@@H]1OP(=O)([O-])[O-]
- H2O (WATER; mnx:WATER), H2O, charge 0, SMILES [H]O[H]
EC numbers: 1.14.19.37 (acyl-CoA 5-desaturase)

The same reaction in each source database:
- Rhea 46524: (11Z,14Z)-eicosadienoyl-CoA + 2 Fe(II)-[cytochrome b5] + O2 + 2 H(+) = (5Z,11Z,14Z)-eicosatrienoyl-CoA + 2 Fe(III)-[cytochrome b5] + 2 H2O
